Gene expression of MuRF1 by FOXO ( Insulin receptor signaling (Mammal) )

Organism: Homo sapiens
Source: INOH (Pathway Commons 12) IEV_0003664

References, PMID: 16998828

Steps in order:

Reaction 1: Binding
Inputs: MuRF1 [chromatin] + FOXO [nucleus]
Outputs: FOXO:MuRF1 [nucleus]
Where:
  MuRF1 = complex of TF_binding_site (IGS_0000056) (DNA), coding region (IMR_0001980) (DNA)
  FOXO: any of FOXO6, FOXO1, FOXO4, FOXO3
  FOXO:MuRF1 = complex of FOXO, MuRF1
References, PMID: 16847462
Next: step 2

Reaction 2: Transcription
Template: coding region (IMR_0001980) (DNA) [chromatin]
Product: mRNA (IGS_0000040) [nucleus]
References, PMID: 16847462

Participating genes (7): FOXO1, FOXO3, FOXO4, FOXO6, IGS_0000040, IGS_0000056, IMR_0001980